An enzyme

Reaction:
  (1) Man9GlcNAc2-[protein] + 4 H2O = Man5GlcNAc2-[protein] + 4 beta-D-mannopyranose (overall reaction)
  (1a) Man9GlcNAc2-[protein] + H2O = Man8GlcNAc2-[protein] (isomer 8A1,2,3B1,2) + beta-D-mannopyranose
  (1b) Man8GlcNAc2-[protein] (isomer 8A1,2,3B1,2) + H2O = Man7GlcNAc2-[protein] (isomer 7A1,2,3B2) + beta-D-mannopyranose
  (1c) Man7GlcNAc2-[protein] (isomer 7A1,2,3B2) + H2O = Man6GlcNAc2-[protein] (isomer 6A1,2B2) + beta-D-mannopyranose
  (1d) Man6GlcNAc2-[protein] (isomer 6A1,2B2) + H2O = Man5GlcNAc2-[protein] + beta-D-mannopyranose
  (2) Man8GlcNAc2-[protein] (isomer 8A1,2,3B1,3) + 3 H2O = Man5GlcNAc2-[protein] + 3 beta-D-mannopyranose (overall reaction)
  (2a) Man8GlcNAc2-[protein] (isomer 8A1,2,3B1,3) + H2O = Man7GlcNAc2-[protein] (isomer 7A1,2,3B1) + beta-D-mannopyranose
  (2b) Man7GlcNAc2-[protein] (isomer 7A1,2,3B1) + H2O = Man6GlcNAc2-[protein] (isomer 6A1,2,3) + beta-D-mannopyranose
  (2c) Man6GlcNAc2-[protein] (isomer 6A1,2,3) + H2O = Man5GlcNAc2-[protein] + beta-D-mannopyranose

Reactions in KEGG:
  G10694 + 3 H2O <=> G00012 + 3 D-Mannose (R12479)

Substrates:
  Man9GlcNAc2-[protein]; H2O; Man8GlcNAc2-[protein] (isomer 8A1,2,3B1,2); Man7GlcNAc2-[protein] (isomer 7A1,2,3B2); Man6GlcNAc2-[protein] (isomer 6A1,2B2); Man8GlcNAc2-[protein] (isomer 8A1,2,3B1,3); Man7GlcNAc2-[protein] (isomer 7A1,2,3B1); Man6GlcNAc2-[protein] (isomer 6A1,2,3)

Products:
  Man5GlcNAc2-[protein]; beta-D-mannopyranose; Man8GlcNAc2-[protein] (isomer 8A1,2,3B1,2); Man7GlcNAc2-[protein] (isomer 7A1,2,3B2); Man6GlcNAc2-[protein] (isomer 6A1,2B2); Man7GlcNAc2-[protein] (isomer 7A1,2,3B1); Man6GlcNAc2-[protein] (isomer 6A1,2,3)

Pathways:
  N-Glycan biosynthesis (map00510)
  Various types of N-glycan biosynthesis (map00513)
  Metabolic pathways (map01100)

The enzyme described above: mannosyl-oligosaccharide 1,2-alpha-mannosidase
EC 3.2.1.113
Class: Hydrolases > Glycosylases > Glycosidases, i.e. enzymes that hydrolyse O- and S-glycosyl compounds
Systematic name: Man9GlcNAc2-[protein] alpha-2-mannohydrolase (configuration-inverting)
Also called: mannosidase 1A; mannosidase 1B; 1,2-alpha-mannosidase; exo-alpha-1,2-mannanase; mannose-9 processing alpha-mannosidase; glycoprotein processing mannosidase I; mannosidase I; Man9-mannosidase; ManI; 1,2-alpha-mannosyl-oligosaccharide alpha-D-mannohydrolase; MAN1A1 (gene name); MAN1A2 (gene name); MAN1C1 (gene name); 2-alpha-mannosyl-oligosaccharide alpha-D-mannohydrolase

Comment:
  This family of mammalian enzymes, located in the Golgi system, participates in the maturation process of N-glycans that leads to formation of hybrid and complex structures. The enzymes catalyse the hydrolysis of the four (1->2)-linked alpha-D-mannose residues from the Man9GlcNAc2 oligosaccharide attached to target proteins as described in reaction (1). Alternatively, the enzymes act on the Man8GlcNAc2 isomer formed by EC 3.2.1.209, endoplasmic reticulum Man9GlcNAc2 1,2-alpha-mannosidase, as described in reaction (2). The enzymes are type II membrane proteins, require Ca2+, and use an inverting mechanism. While all three human enzymes can catalyse the reactions listed here, some of the enzymes can additionally catalyse hydrolysis in an alternative order, generating additional isomeric intermediates, although the final product is the same. The names of the isomers listed here are based on a nomenclature system proposed by Prien et al [7].

Orthologs:
  mannosyl-oligosaccharide alpha-1,2-mannosidase (MAN1A_C, MNS1_2, K01230): human MAN1A2, MAN1B1, MAN1A1, MAN1C1; budding yeast MNL2; Arabidopsis MNS1, MNS2

History:
  EC 3.2.1.113 created 1986, modified 2019

References:
  Tabas I and Kornfeld S. Purification and characterization of a rat liver Golgi alpha-mannosidase capable of processing asparagine-linked oligosaccharides. J Biol Chem 254:11655-63 (1979) PMID:500665
  Tulsiani DR et al. alpha-D-Mannosidases of rat liver Golgi membranes. Mannosidase II is the GlcNAcMAN5-cleaving enzyme in glycoprotein biosynthesis and mannosidases Ia and IB are the enzymes converting Man9 precursors to Man5 intermediates. J Biol Chem 257:3660-8 (1982) PMID:7061502
  Bieberich E and Bause E. Man9-mannosidase from human kidney is expressed in COS cells as a Golgi-resident  type II transmembrane N-glycoprotein. Eur J Biochem 233:644-9 (1995) PMID:7588811
  Tremblay LO et al. Molecular cloning, chromosomal mapping and tissue-specific expression of a novel  human alpha1,2-mannosidase gene involved in N-glycan maturation. Glycobiology 8:585-95 (1998) PMID:9592125
  Lal A et al. Substrate specificities of recombinant murine Golgi alpha1, 2-mannosidases IA and IB and comparison with endoplasmic reticulum and Golgi processing alpha1,2-mannosidases. Glycobiology 8:981-95 (1998) PMID:9719679
  Tremblay LO and Herscovics A. Characterization of a cDNA encoding a novel human Golgi alpha 1, 2-mannosidase (IC) involved in N-glycan biosynthesis. J Biol Chem 275:31655-60 (2000) PMID:10915796
  Prien JM et al. The high mannose glycans from bovine ribonuclease B isomer characterization by ion trap MS. J Am Soc Mass Spectrom 20:539-56 (2009) PMID:19181540
